Curated chemical-gene interactions, Comparative Toxicogenomics Database
Organism: Carassius auratus

The compound results in decreased activity of protein:
- CAT, G6PD, GSR (PMID 16735067)

Compound: Iron (MeSH D007501)
